Unassigned in Escherichia coli ETEC H10407
Subsystem of iETEC_1333, a genome-scale metabolic model of Escherichia coli ETEC H10407. It holds 27 reactions and 34 genes.

reaction | equation | compartment | EC | gene rule | PMID
ACONIs: Aconitate isomerase (spontaneous) | Trans-Aconitate <-> Cis-Aconitate | cytosol | 5.3.3.7 | none (spontaneous) | -
ACONMT: Trans-aconitate methyltransferase | Trans-Aconitate + S-Adenosyl-L-methionine -> E-3-carboxy-2-pentenedioate 6-methyl ester + S-Adenosyl-L-homocysteine | cytosol | 2.1.1.144 | ETEC_1589 | -
ALPATE160pp: Apolipoprotein N-acyltransferase (phosphatidylethanolamine, periplasm) | Applipoprotein + Phosphatidylethanolamine (dihexadecanoyl, n-C16:0) -> 2-Acyl-sn-glycero-3-phosphoethanolamine (n-C16:0) + Lipoprotein | periplasm | - | ETEC_0685 and ETEC_1710 | -
ALPATG160pp: Apolipoprotein N-acyltransferase (phosphatidylglycerol, periplasm) | Applipoprotein + Phosphatidylglycerol (dihexadecanoyl, n-C16:0) -> 2-Acyl-sn-glycero-3-phosphoglycerol (n-C16:0) + Lipoprotein | periplasm | - | ETEC_0685 and ETEC_1710 | -
CHOLD: Choline dehydrogenase | Choline + NAD+ -> Betaine aldehyde + H+ + NADH | cytosol | 1.1.1.1 | ETEC_0367 | -
BETALDHx: Betaine-aldehyde dehydrogenase | Betaine aldehyde + H2O + NAD+ -> Glycine betaine + 2 H+ + NADH | cytosol | 1.2.1.8 | ETEC_0368 | -
BETALDHy: Betaine-aldehyde dehydrogenase | Betaine aldehyde + H2O + NADP+ -> Glycine betaine + 2 H+ + NADPH | cytosol | 1.2.1.8 | ETEC_0368 | -
CYANST: Cyanide sulfurtransferase | Hydrogen cyanide + Thiosulfate -> H+ + Sulfite + Thiocyanate | cytosol | 2.8.1.1 | ETEC_3674 | -
CAT: Catalase | 2 Hydrogen peroxide -> 2 H2O + O2 | cytosol | 1.11.1.21, 1.11.1.6 | ETEC_1764 or ETEC_4211 | - Closed in the default model.
DSBAO1: DsbA protein reoxidation reaction (aerobic) | Periplasmic protein disulfide isomerase I (reduced) [periplasm] + Ubiquinone-8 [cytosol] -> Periplasmic protein disulfide isomerase I (oxidized) [periplasm] + Ubiquinol-8 [cytosol] | several | - | ETEC_4130 and ETEC_1289 | -
DSBAO2: DsbA protein reoxidation reaction (anaerobic) | Periplasmic protein disulfide isomerase I (reduced) [periplasm] + Menaquinone 8 [cytosol] -> Periplasmic protein disulfide isomerase I (oxidized) [periplasm] + Menaquinol 8 [cytosol] | several | - | ETEC_4130 and ETEC_1289 | -
DSBCGT: DsbC:glutathione thiotransferase | Protein disulfide isomerase II (oxidized) + 2 Reduced glutathione -> Protein disulfide isomerase II (reduced) + Oxidized glutathione | periplasm | - | ETEC_3086 | -
DSBDR: DsbD reductase | Fused thiol:disulfide interchange protein (oxidized) + Reduced thioredoxin -> Fused thiol:disulfide interchange protein (reduced) + Oxidized thioredoxin | cytosol | - | (ETEC_4483 and ETEC_2795) or (ETEC_4483 and ETEC_4063) | -
DSBGGT: DsbG:glutathione thiotransferase | Periplasmic disulfide isomerase/thiol-disulphide oxidase (oxidized) + 2 Reduced glutathione -> Periplasmic disulfide isomerase/thiol-disulphide oxidase (reduced) + Oxidized glutathione | periplasm | - | ETEC_0634 | -
CBMKr: Carbamate kinase | ATP + CO2 + Ammonium <-> ADP + Carbamoyl phosphate + 2 H+ | cytosol | 2.7.2.2 | ETEC_0573 or ETEC_0380 or ETEC_3068 | -
FLDR2: Flavodoxin reductase (NADPH) | 2 Flavodoxin semi oxidized + NADPH -> 2 Flavodoxin reduced + H+ + NADP+ | cytosol | - | (ETEC_0701 and ETEC_4193) or (ETEC_3088 and ETEC_4193) | -
GRXR: Glutaredoxin reductase | Glutaredoxin (oxidized) + 2 Reduced glutathione -> Glutaredoxin (reduced) + Oxidized glutathione | cytosol | 1.8.4.2 | ETEC_1129 or ETEC_3853 or ETEC_1689 or ETEC_0916 | -
GTHPi_copy1: Glutathione peridoxase | 2 Reduced glutathione + Hydrogen peroxide -> Oxidized glutathione + 2 H2O | cytosol | 1.11.1.9 | ETEC_1743 | -
HCO3E: HCO3 equilibration reaction | CO2 + H2O <-> H+ + Bicarbonate | cytosol | 4.2.1.1 | ETEC_0122 or ETEC_0395 | -
OXAMTC: Oxamate transcarbamoylase | Oxalureate + Phosphate -> Carbamoyl phosphate + Oxamate | cytosol | 2.1.3.5 | - | -
SELNPS: Selenophosphate synthase | ATP + H2O + Selenide -> AMP + Phosphate + Selenophosphate | cytosol | 2.7.9.3 | ETEC_1796 | -
SPODM: Superoxide dismutase | 2 H+ + 2 Superoxide anion -> Hydrogen peroxide + O2 | cytosol | 1.15.1.1 | ETEC_4178 or ETEC_1691 | - Closed in the default model.
SPODMpp: Superoxide dismutase | 2 H+ + 2 Superoxide anion -> Hydrogen peroxide + O2 | periplasm | 1.15.1.1 | ETEC_1681 | - Closed in the default model.
THIORDXi: Hydrogen peroxide reductase (thioredoxin) | Hydrogen peroxide + Reduced thioredoxin -> 2 H2O + Oxidized thioredoxin | cytosol | 1.11.1.15, 1.11.1.16 | (ETEC_2585 and ETEC_4063) or (ETEC_2585 and ETEC_2795) or ETEC_1743 | -
PPTHpp: Phosphonate hydrogenase (periplasm) | H2O + Phosphonate -> Hydrogen + Phosphate | periplasm | - | ETEC_0436 | -
URIC: Uricase | 2 H2O + O2 + Urate -> Allantoin + CO2 + Hydrogen peroxide | cytosol | 1.7.3.3 | - | -
FLDR: Flavodoxin reductase (NADPH) | Flavodoxin (oxidized) - obsolete + H+ + NADPH -> Flavodoxin (reduced) - obsolete + NADP+ | cytosol | 1.19.1.1 | (ETEC_0701 and ETEC_4193) or (ETEC_3088 and ETEC_4193) | -